# ARL5A
Organism: Homo sapiens

Complexes listed under this subunit:
- ARL5A x2 [PDB; PDB:2h16, PDB:1z6y]